# Hdac2 (histone deacetylase 2)

Organism: Mus musculus
Source: TRRUST v2
Content: regulatory links found by sentence-based text mining and checked by hand

Repressed targets (4):
- Bmp7 (bone morphogenetic protein 7): PMID 17452977
- Ccne1 (cyclin E1): PMID 22214847
- Cd1d2 (CD1d2 antigen): PMID 22419072
- Nfkbia (nuclear factor of kappa light polypeptide gene enhancer in B cells inhibitor, alpha): PMID 15811852

Targets, direction not stated (6):
- Ccl12 (C-C motif chemokine ligand 12): PMID 22679019
- Cdkn1a (cyclin dependent kinase inhibitor 1A): PMID 20071335
- Grm2 (glutamate receptor, metabotropic 2): PMID 22864611
- Nos2 (nitric oxide synthase 2, inducible): PMID 23824843
- Smarca4 (SWI/SNF related, matrix associated, actin dependent regulator of chromatin, subfamily a, member 4): PMID 16800816
- Star (steroidogenic acute regulatory protein): PMID 16109738
